An enzyme class
Reactions measured:
- L-Alanine + Acetyl-CoA <-> Coenzyme A + 2-Amino-4-oxopentanoate
- L-Lysine + Acetyl-CoA <-> Coenzyme A + N6-Acetyl-L-lysine
- Lipoamide + alpha-Ketovaline <-> CO2 + S-(2-Methylpropanoyl)-dihydrolipoamide
- Acetyl-CoA + Histamine <-> Coenzyme A + 4-(beta-Acetylaminoethyl)imidazole
- Dihydrolipoamide + 2-Methylpropanoyl-CoA <-> Coenzyme A + S-(2-Methylpropanoyl)-dihydrolipoamide
- Coenzyme A + Cephalosporin C <-> Acetyl-CoA + Deacetylcephalosporin C
- Dihydrolipoamide + 2-Methylbutanoyl-CoA <-> Coenzyme A + S-(2-Methylbutanoyl)-dihydrolipoamide
- Dihydrolipoamide + 3-Methylbutanoyl-CoA <-> Coenzyme A + S-(3-Methylbutanoyl)-dihydrolipoamide
- (R)-3-Hydroxybutanoyl-CoA <-> Poly-beta-hydroxybutyrate
- Coenzyme A + Phosphatidylethanolamine <-> Acyl-CoA + 1-Acyl-sn-glycero-3-phosphoethanolamine
- Holo-[acyl-carrier protein] + UDP-2,3-bis(3-hydroxytetradecanoyl)glucosamine <-> (3R)-3-Hydroxytetradecanoyl-[acyl-carrier protein] + UDP-3-O-(3-hydroxytetradecanoyl)-D-glucosamine
- Glycine + 4-Hydroxyphenylacetyl-CoA <-> Coenzyme A + 4-Hydroxyphenylacetylglycine
- Acyl-[acyl-carrier protein] + 2-Acyl-sn-glycero-3-phosphoethanolamine <-> Holo-[acyl-carrier protein] + Phosphatidylethanolamine
- Coenzyme A + Benzoyl acetyl-CoA <-> Acetyl-CoA + Benzoyl-CoA
- Coenzyme A + 3-Oxopimeloyl-CoA <-> Acetyl-CoA + Glutaryl-CoA
- Coenzyme A + Benzoylsuccinyl-CoA <-> Succinyl-CoA + Benzoyl-CoA
- Glycine + Phenylacetyl-CoA <-> Coenzyme A + Phenylacetylglycine
- Coenzyme A + 2,6-Dimethyl-5-methylene-3-oxo-heptanoyl-CoA <-> Propanoyl-CoA + 3-Isopropylbut-3-enoyl-CoA
- Cyanidin 3-O-glucoside <-> Cyanidin 3-O-(6-O-p-coumaroyl)glucoside
- Cyanin <-> Cyanidin 3-O-(6-O-p-coumaroyl)glucoside-5-O-glucoside
- Tropine <-> Acetyltropine
- Pseudotropine <-> Acetylpseudotropine
- Holo-[acyl-carrier protein] + Di[3-deoxy-D-manno-octulosonyl]-lipid A <-> Tetradecanoyl-[acp] + Lauroyl-KDO2-lipid IV(A)
- Holo-[acyl-carrier protein] + Lauroyl-KDO2-lipid IV(A) <-> Dodecanoyl-[acyl-carrier protein] + Di[3-deoxy-D-manno-octulosonyl]-lipid IV(A)
- Succinyl-CoA + D-Arginine <-> Coenzyme A + N-Succinyl-D-arginine
- Glycine + Succinyl-CoA <-> Coenzyme A + N-Succinyl-glycine
- Succinyl-CoA + D-Aspartate <-> Coenzyme A + N-Succinyl-D-aspartate
- Succinyl-CoA + D-Leucine <-> Coenzyme A + N-Succinyl-D-leucine
- Succinyl-CoA + D-Glutamate <-> Coenzyme A + N-Succinyl-D-glutamate
- Succinyl-CoA + D-Asparagine <-> Coenzyme A + N-Succinyl-D-asparagine
- Succinyl-CoA + D-Glutamine <-> Coenzyme A + N-Succinyl-D-glutamine
- Succinyl-CoA + D-Alanine <-> Coenzyme A + N-Succinyl-D-alanine
- Succinyl-CoA + D-Serine <-> Coenzyme A + N-Succinyl-D-serine
- Succinyl-CoA + D-Lysine <-> Coenzyme A + N-Succinyl-D-lysine
- Succinyl-CoA + D-Phenylalanine <-> Coenzyme A + N-Succinyl-D-phenylalanine
- Succinyl-CoA + D-Proline <-> Coenzyme A + N-Succinyl-D-proline
- Succinyl-CoA + D-Threonine <-> Coenzyme A + N-Succinyl-D-threonine
- Succinyl-CoA + D-Tryptophan <-> Coenzyme A + N-Succinyl-D-tryptophan
- Succinyl-CoA + D-Isoleucine <-> Coenzyme A + N-Succinyl-D-isoleucine
- Succinyl-CoA + D-Valine <-> Coenzyme A + N-Succinyl-D-valine
- Acetyl-CoA + Kanamycin A <-> Coenzyme A + N6'-Acetylkanamycin A
- Acetyl-CoA + Kanamycin B <-> Coenzyme A + N6'-Acetylkanamycin-B
- Acetyl-CoA + Tobramycin <-> Coenzyme A + N6'-Acetyltobramycin
- Acetyl-CoA + Dibekacin <-> Coenzyme A + N6'-Acetyldibekacin
- Acetyl-CoA + Amikacin <-> Coenzyme A + N6'-Acetylamikacin
- Acetyl-CoA + Gentamicin C <-> Coenzyme A + N6'-Acetylgentamicin C
- Acetyl-CoA + Isepamicin <-> Coenzyme A + N6'-Acetylisepamicin
- Acetyl-CoA + Ribostamicin <-> Coenzyme A + N6'-Acetylribostamicin
- Acetyl-CoA + Neamin <-> Coenzyme A + N6'-Acetylneamin
- Acetyl-CoA + Gentamicin B <-> Coenzyme A + N6'-Acetylgentamicin B
- Acetyl-CoA + Netilmicin <-> Coenzyme A + N6'-Acetylnetilmicin
- Acetyl-CoA + Sisomicin <-> Coenzyme A + N6'-Acetylsisomicin
- Acetyl-CoA + Neomycin B <-> Coenzyme A + N6'-Acetylneomycin B
- Acetyl-CoA + Butirosin A <-> Coenzyme A + N6'-Acetylbutirosin A
- Acetyl-CoA + Fortimicin <-> Coenzyme A + N6'-Acetylfortimicin
- Acetyl-CoA + Lividomycin A <-> Coenzyme A + Acetyllividomycin A
- Acetyl-CoA + Paramomycin <-> Coenzyme A + O-Acetylparamomycin
- Acetyl-CoA + Butirosin <-> Coenzyme A + N6'-Acetylbutirosin
- Acetyl-CoA + Ribostamycin sulfate <-> Coenzyme A + N6'-Acetylribostamycin
- Acetyl-CoA + Fortimicin A <-> Coenzyme A + N6'-N6'-Acetylfortimicin A
- Palmitoyl-CoA + Taurine <-> Coenzyme A + N-Palmitoyl taurine
- Acetyl-CoA + Peptidyl-L-lysyl-peptide <-> Coenzyme A + Peptidyl-(acetyl-L-lysyl)-peptide
- 2 Indolepyruvate <-> Didemethylasterriquinone D
- 4-Coumaroyl-CoA + Tryptamine <-> Coenzyme A + N-(p-Coumaryol)tryptamine
- 4-Coumaroyl-CoA + Serotonin <-> Coenzyme A + N-(p-Coumaroyl)serotonin
- 4-Coumaroyl-CoA + Tyramine <-> Coenzyme A + N-(p-Coumaroyl)tyramine
- 4-Coumaroyl-CoA + Agmatine <-> Coenzyme A + N-(4-Guanidinobutyl)-4-hydroxycinnamide
- Benzoyl-CoA + Tryptamine <-> Coenzyme A + N-Benzoyltryptamine
- Caffeoyl-CoA + Tryptamine <-> Coenzyme A + N-Caffeoyltryptamine
- Tryptamine + Feruloyl-CoA <-> Coenzyme A + N-Feruloyltryptamine
- 4-Coumaroyl-CoA + Tyramine <-> Coenzyme A + N-p-Coumaroyltyramine
- Benzoyl-CoA + Serotonin <-> Coenzyme A + N-Benzoylserotonin
- Benzoyl-CoA + Tyramine <-> Coenzyme A + N-Benzoyltyramine
- Octanoyl-CoA + Diglucosylglycerate <-> Coenzyme A + Octanoyl-diglucosylglycerate
- Octanoyl-CoA + Glucosylglycerate <-> Coenzyme A + Octanoyl-glucosylglycerate
- Hexanoyl-CoA + Diglucosylglycerate <-> Coenzyme A + Hexanoyl-diglucosylglycerate
- Hexanoyl-CoA + Glucosylglycerate <-> Coenzyme A + Hexanoyl-diglucosylglycerate
- 4-Coumaroyl-CoA + Sinapyl alcohol <-> Coenzyme A + Sinapyl p-coumarate
- 4-Coumaroyl-CoA + 4-Coumaryl alcohol <-> Coenzyme A + 4-Coumaryl-4-coumarate
- Caffeoyl-CoA + Sinapyl alcohol <-> Coenzyme A + Sinapyl caffeate
- Caffeoyl-CoA + 4-Coumaryl alcohol <-> Coenzyme A + p-Coumaryl caffeate
- Acetyl-CoA + Sinapyl alcohol <-> Coenzyme A + Sinapyl acetate
- Acetyl-CoA + 2 Malonyl-CoA <-> 3 Coenzyme A + 2 CO2 + Triacetate lactone
- 3 Malonyl-CoA <-> 3 Coenzyme A + 2 CO2 + 4-Hydroxy-6-acetyl-2-pyranone
- 2 Malonyl-CoA + Hexanoyl-CoA <-> 3 Coenzyme A + 2 CO2 + Hexanoyl triketide pyrone
- 2 Malonyl-CoA + Lauroyl-CoA <-> 3 Coenzyme A + 2 CO2 + Lauroyl triketide pyrone
- Palmitoyl-CoA + 2 Malonyl-CoA <-> 3 Coenzyme A + 2 CO2 + Palmitoyl triketide pyrone
- 2 Malonyl-CoA + Eicosanoyl-CoA <-> 3 Coenzyme A + 2 CO2 + Arachidoyl triketide pyrone
- Glycerol + 4-Coumaroyl-CoA <-> Coenzyme A + 2-O-p-Coumaroyl glyceride
- Glycerol + Caffeoyl-CoA <-> Coenzyme A + 2-O-Caffeoylglycerol
- Glycerol + Feruloyl-CoA <-> Coenzyme A + 2-O-Feruloyl glyceride
- Feruloyl-CoA + Shikimate <-> Coenzyme A + Feruloyl shikimate
- Acetyl-CoA + Acetyl-CoA synthetase <-> Coenzyme A + acetylated Acetyl-CoA synthetase
- Dodecanoyl-[acyl-carrier protein] + Z-Lys-OMe <-> Holo-[acyl-carrier protein] + N6-Lauroyl Z-Lys-OMe
- Lauroyl-CoA + Z-Lys-OMe <-> Coenzyme A + N6-Lauroyl Z-Lys-OMe
- Palmitoyl-CoA + Z-Lys-OMe <-> Coenzyme A + N6-Palmitoyl Z-Lys-OMe
- Decanoyl-CoA + Z-Lys-OMe <-> Coenzyme A + N6-Decanoyl Z-Lys-OMe
- Hexanoyl-CoA + Z-Lys-OMe <-> Coenzyme A + N6-Hexanoyl Z-Lys-OMe
- Acetyl-CoA + UDPglucosamine <-> Coenzyme A + UDP-N-acetyl-D-glucosamine
- Oleoyl-CoA + 1-Acyl-sn-glycero-3-phosphoethanolamine <-> Coenzyme A + 1-Acyl-2-oleoyl-sn-glycero-3-phosphoethanolamine
- Acetyl-CoA + Asp-Asp-Asp-Ile-peptide <-> H+ + Coenzyme A + N-Acetyl-Asp-Asp-Asp-Ile-peptide
- Acetyl-CoA + Glu-Glu-Glu-Ile-peptide <-> H+ + Coenzyme A + N-Acetyl-Glu-Glu-Glu-Ile-peptide
- Acetyl-CoA + Met-Asp-Asp-Asp-peptide <-> H+ + Coenzyme A + N-Acetyl-Met-Asp-Asp-Asp-peptide
- Acetyl-CoA + Met-Glu-Glu-Glu-peptide <-> H+ + Coenzyme A + N-Acetyl-Met-Glu-Glu-Glu-peptide
- Acetyl-CoA + Met-Asp-Glu-Leu-peptide <-> H+ + Coenzyme A + N-Acetyl-Met-Asp-Glu-Leu-peptide
- Acetyl-CoA + Minovincinine <-> Coenzyme A + Echitovenine
- Acetyl-CoA + 19-Hydroxytabersonine <-> Coenzyme A + 19-O-Acetyltabersonine
- Acetyl-CoA + Horhammericine <-> Coenzyme A + 19-O-Acetylhorhammericine
- L-Serine + Succinyl-CoA <-> Coenzyme A + O-Succinyl-L-serine
- L-Serine + Acetyl-CoA <-> Coenzyme A + O-Acetyl-L-serine
- Succinyl-CoA + L-Homoserine <-> Coenzyme A + O-Succinyl-L-homoserine
- Acetyl-CoA + Cyclooxygenase 2 <-> Coenzyme A + acetylated Cyclooxygenase 2

EC 2.3.1, Acyltransferases (SABIO-RK enzyme)
Class: Transferases > Acyltransferases > Acyltransferases